A KEGG ortholog group

Reactions catalysed:
* Ethanolamine <=> Acetaldehyde + Ammonia (R00749)

Pathways:
* Glycerophospholipid metabolism (map00564)
* Metabolic pathways (map01100)

Name of this ortholog: ethanolamine utilization protein EutA
KEGG ortholog K04019
Symbol: eutA

Genes in model organisms:
* Escherichia coli K-12 MG1655: eutA

References:
* Kofoid E et al. The 17-gene ethanolamine (eut) operon of Salmonella typhimurium encodes five homologues of carboxysome shell proteins. J Bacteriol 181:5317-29 (1999) doi:10.1128/JB.181.17.5317-5329.1999
